Receptor: TEK
Organism: Homo sapiens
Protein name: Angiopoietin-1 receptor

Ligands in cell-cell communication lists:
- ANGPT1 (Angiopoietin-1): listed by Baccin 2019 (via LIANA), CellCall (via LIANA), CellChatDB (via LIANA), CellChatDB v2, CellPhoneDB v5, CellTalkDB, Cellinker (via LIANA), ConnectomeDB2025, EMBRACE (via LIANA), Guide to Pharmacology (via LIANA), HPMR (via LIANA), ICELLNET v2, LIANA consensus, LRdb, NicheNet v1, NicheNet v2, OmniPath ligrecextra, Pavlicev 2017, Qiao 2014, Ramilowski 2015, Raredon 2019, connectomeDB2020, iTALK; ANGPT signalling; secreted signaling; Signaling by Angiopoietin; ligand-receptor; Growth factor; secreted ligand; literature supported; stimulation; ANGPT; PMID 20651738, 9723709, 8980223, 12427764, 8980224, 9204896, 21071413, 20708158, 29106382, 21858121, 20937382, 18988627, 23592718, 23331499, 28396397
- ANGPT2 (Angiopoietin-2): listed by Baccin 2019 (via LIANA), CellCall (via LIANA), CellChatDB (via LIANA), CellChatDB v2, CellPhoneDB v5, CellTalkDB, Cellinker (via LIANA), ConnectomeDB2025, EMBRACE (via LIANA), ICELLNET v2, LIANA consensus, LRdb, NicheNet v1, NicheNet v2, OmniPath ligrecextra, Pavlicev 2017, Qiao 2014, Ramilowski 2015, Raredon 2019, connectomeDB2020, iTALK; ANGPT signalling; secreted signaling; Signaling by Angiopoietin; ligand-receptor; Growth factor; secreted ligand; literature supported; stimulation; ANGPT; PMID 20651738, 9723709, 9204896, 12427764, 21071413, 20708158, 15893672, 25237190, 16732286, 18988627, 23331499, 28396397
- ANGPT4 (Angiopoietin-4): listed by Baccin 2019 (via LIANA), CellCall (via LIANA), CellPhoneDB v5, CellTalkDB, Cellinker (via LIANA), ConnectomeDB2025, EMBRACE (via LIANA), Guide to Pharmacology (via LIANA), ICELLNET v2, LIANA consensus, LRdb, NicheNet v1, NicheNet v2, OmniPath ligrecextra, Ramilowski 2015, connectomeDB2020, iTALK; Signaling by Angiopoietin; ligand-receptor; Growth factor; secreted ligand; literature supported; stimulation; PMID 9723709, 10051567, 15284220, 23331499, 21071413, 18988627, 20708158
- ANGPTL1 (Angiopoietin-related protein 1): listed by CellTalkDB, Cellinker (via LIANA), ConnectomeDB2025, EMBRACE (via LIANA), Kirouac 2010 (via LIANA), LIANA consensus, LRdb, NicheNet v1, NicheNet v2, OmniPath ligrecextra, Pavlicev 2017, Ramilowski 2015, Raredon 2019, connectomeDB2020, iTALK; secreted ligand; inferred from the human pair; literature supported; stimulation; ANGPT; PMID 10051567, 15284220, 23331499
- PROC (Vitamin K-dependent protein C): listed by ConnectomeDB2025, LIANA consensus, NicheNet v2, connectomeDB2020; secreted ligand; PMID 28005151
- ANGPTL5 (Angiopoietin-related protein 5): listed by Kirouac 2010 (via LIANA), NicheNet v2, OmniPath ligrecextra
- ANGPTL6 (Angiopoietin-related protein 6): listed by Kirouac 2010 (via LIANA), NicheNet v2, OmniPath ligrecextra
- ANGPTL2 (Angiopoietin-related protein 2): listed by Kirouac 2010 (via LIANA), OmniPath ligrecextra
- ANGPTL3 (Angiopoietin-related protein 3): listed by Kirouac 2010 (via LIANA), OmniPath ligrecextra
- ANGPTL4 (Angiopoietin-related protein 4): listed by Kirouac 2010 (via LIANA), OmniPath ligrecextra
- TIE1 (Tyrosine-protein kinase receptor Tie-1): listed by Cellinker (via LIANA), OmniPath ligrecextra; inhibition; PMID 28396439, 10995770
- 24-Epibrassinolide: listed by MetaLinksDB; metabolite binding; score 339
- APP (Amyloid-beta precursor protein): listed by NicheNet v1; predicted
- Ampicillin: listed by MetaLinksDB; metabolite binding; score 815
- CSF1R (Macrophage colony-stimulating factor 1 receptor): listed by Cellinker (via LIANA)
- Calcium: listed by MetaLinksDB; metabolite binding; score 800
- D-Mannose: listed by MetaLinksDB; metabolite binding; score 439
- Fumaric acid: listed by MetaLinksDB; metabolite binding; score 428
- L-2,4-diaminobutyric acid: listed by MetaLinksDB; metabolite binding; score 428
- PIK3CB (Phosphatidylinositol 4,5-bisphosphate 3-kinase catalytic subunit beta isoform): listed by NicheNet v1; predicted
- PTPRC (Receptor-type tyrosine-protein phosphatase C): listed by NicheNet v1; predicted
- SVEP1 (Sushi, von Willebrand factor type A, EGF and pentraxin domain-containing protein 1): listed by ConnectomeDB2025; PMID 37097004
- Sulfate: listed by MetaLinksDB; metabolite binding; score 800
- angiopoietin-like 1 (ANGPTL1): listed by Kirouac 2010
- angiopoietin-like 2 (ANGPTL2): listed by Kirouac 2010
- angiopoietin-like 3 (ANGPTL3): listed by Kirouac 2010
- angiopoietin-like 4 (ANGPTL4): listed by Kirouac 2010
- angiopoietin-like 6 (ANGPTL5): listed by Kirouac 2010
- angiopoietin-like 7 (ANGPTL6): listed by Kirouac 2010
- beta-Sitostenone: listed by MetaLinksDB; metabolite binding; score 428